# SLC4A9
Organism: Homo sapiens
Identifier: Q96Q91
Protein name: Anion exchange protein 4

Regulation collected from pathway and interaction resources:
FOXP3 (Forkhead box protein P3) regulates transcription of SLC4A9 [HTRIdb; PMID 20554955]

Intercellular roles and location: plasma membrane, receptor, transmembrane, transporter